VEZF1: pathway-derived functional interactions
Reactome functional interaction network. Organism: Homo sapiens.

VEZF1 is acted on by [expression control] BCL3, PRDM1.